Organism: Chromobacterium violaceum (strain ATCC 12472 / DSM 30191 / JCM 1249 / CCUG 213 / NBRC 12614 / NCIMB 9131 / NCTC 9757 / MK)

Member: 7-cyano-7-deazaguanine synthase, gene queC (CV_3507), UniProt Q7NSB9, EC 6.3.4.20
  7-carboxy-7-carbaguanine + NH4(+) + 2 ATP => 7-cyano-7-carbaguanine + 2 AMP + 2 diphosphate + 2 H(+) [RHEA:27982]
  7-carboxy-7-carbaguanine + ATP + H(+) => 7-carboxyadenylyl-7-carbaguanine + diphosphate [RHEA:85175]
  7-carboxyadenylyl-7-carbaguanine + NH4(+) => 7-amido-7-carbaguanine + AMP + 2 H(+) [RHEA:85179]
  7-amido-7-carbaguanine + ATP => 7-iminomethyladenylyl-7-carbaguanine + diphosphate [RHEA:85183]
  7-iminomethyladenylyl-7-carbaguanine => 7-cyano-7-carbaguanine + AMP + H(+) [RHEA:85187]
  Cofactors: Zn(2+)
  Evidence for the pathway: by sequence model

Pathway: 7-cyano-7-deazaguanine biosynthesis (purine metabolism) in Chromobacterium violaceum (strain ATCC 12472 / DSM 30191 / JCM 1249 / CCUG 213 / NBRC 12614 / NCIMB 9131 / NCTC 9757 / MK).
